SynGO synapse annotation of Pabpc1
GO-CAM causal activity model. Organism: Mus musculus.
Rationale: PABPC1 identified in. Synaptosomal and postsynaptic density proteins in mouse. Experimental description: Mouse (Mus musculus) and zebrafish (Danio rerio)
Gene products: Pabpc1

Annotated activities:
1. activity of Pabpc1 [cell fractionation, immunodetection assay, mass spectrometry: PMID 28252024]
   occurs in: synapse (part of brain) [PMID 28252024]